CD40LG: pathway-derived functional interactions
Reactome functional interaction network. Organism: Homo sapiens.

- CD40LG acts on [activation, same complex, same reaction, shared input] TRAF3.
- CD40LG acts on [activation, same complex, shared input] TDP2.
- CD40LG acts on [activation] AKT1, MAP2K4, MAPK10, MAPK11, MAPK14, MAPK8, MAPK9, STAT5A.
- CD40LG inhibits (-) [inhibition, same complex, same reaction, shared input] TRAF2.
- CD40LG inhibits (-) [inhibition, same complex, shared input] TRAF1, TRAF6.
- CD40LG is acted on by [activation, expression control, inhibition] NFKB1, RELA.
- CD40LG is acted on by [catalysis] ADRM1, PSMA1, PSMA2, PSMA3, PSMA4, PSMA5, PSMA6, PSMA7, PSMB1, PSMB2, PSMB3, PSMB4, PSMB5, PSMB6, PSMB7, PSMC1, PSMC2, PSMC3, PSMC4, PSMC5, PSMC6, PSMD1, PSMD11, PSMD12, PSMD13, PSMD14, PSMD2, PSMD3, PSMD6, PSMD7, PSMD8, SEM1.
- CD40LG is acted on by [expression control] FOS, JUND, NFKB2, REL.
- CD40LG is functionally linked, without direction, to [activation, inhibition] NFKBIA.
- CD40LG is functionally linked, without direction, to [same complex, same reaction, shared input] BIRC2, BIRC3, CD40, JAK3, MAP3K14.
- CD40LG is functionally linked, without direction, to [same complex, shared input] CBLB, ITGAM, ITGB2, MAP3K1.
- CD40LG is functionally linked, without direction, to [same reaction] IL2RG, IL4, IL4R, JAK1.